One subsystem of Swainston2016 - Reconstruction of human metabolic network (Recon 2.2) (BioModels MODEL1603150001), a genome-scale metabolic model of Homo sapiens: 16 reactions and 24 genes.

1. glutathione peroxidase (e), EC 1.11.1.9
   2 glutathionate(1-) + hydrogen peroxide → 2 H2O + glutathione disulfide(2-)  (extracellular space)
   Genes: GPX1 [HGNC:4553] or GPX2 [HGNC:4554] or GPX3 [HGNC:4555] or GPX6 [HGNC:4558] or GPX7 [HGNC:4559]
   Evidence: PMID 3619451

2. gamma-glutamyltranspeptidase Glutathione metabolism EC:3.4.11.4
   H2O + glutathionate(1-) ⇌ L-cysteinylglycine + L-glutamate(1-)  (extracellular space)
   Genes: GGT1 [HGNC:4250] or GGT2P [HGNC:4251] or GGT5 [HGNC:4260] or GGT6 [HGNC:26891] or GGT7 [HGNC:4259] or GGTLC1 [HGNC:16437] or GGTLC2 [HGNC:18596] or GGTLC3 [HGNC:33426]
   Evidence: PMID 1968061, 3511062

3. alanyl aminopeptidase (cys-gly) (e), EC 3.4.11.2
   H2O + L-cysteinylglycine → L-cysteine + glycine  (extracellular space)
   Genes: ANPEP [HGNC:500]
   Evidence: PMID 6126478
   Note: SAB. rat lumen renal proximal tubule preparation cysteinylglycine metabolism measured due to aminopeptidase M (=N); the annotation in BiGG of strong biochemical evidence in a textbook could not be found in the Google Books version search of this book; intensively sought for human metabolism; human metabolism is likely though not proven directly

4. alanyl aminopeptidase (cys-gly), EC 3.4.11.1
   H2O + L-cysteinylglycine → L-cysteine + glycine  (cytoplasm)
   Genes: ANPEP [HGNC:500]
   Evidence: PMID 12675513
   Note: SAB. activity measured in cytosol rat liver; IT IS leucine aminopeptidase (EC3.4.11.1) NOT alanyl aminopeptidase EC3.4.11.2 which shows > 80% of the activity; sequence homology rat-human not yet verified; annotation 'extracellular' under B column ERROR

5. Gamma-glutamylcysteine synthetase, EC 6.3.2.2
   ATP(4-) + L-glutamate(1-) + L-cysteine → ADP(3-) + H+ + phosphate + L-gamma-glutamyl-L-cysteinate(1-)  (cytoplasm)
   Genes: GCLC [HGNC:4311] and GCLM [HGNC:4312]

6. glutathione synthetase, EC 6.3.2.3
   ATP(4-) + glycine + L-gamma-glutamyl-L-cysteinate(1-) → ADP(3-) + H+ + phosphate + glutathionate(1-)  (cytoplasm)
   Genes: GSS [HGNC:4624]

7. glutathione peroxidase, EC 1.11.1.9
   hydrogen peroxide + 2 glutathionate(1-) → 2 H2O + glutathione disulfide(2-)  (cytoplasm)
   Genes: GPX1 [HGNC:4553] or GPX2 [HGNC:4554] or GPX4 [HGNC:4556] or PRDX1 [HGNC:9352] or PRDX2 [HGNC:9353]
   Evidence: PMID 15802613, 17015272, 17015273

8. glutathione:NAD+ oxidoreductase Glutamate metabolism EC:1.8.1.7
   NAD(1-) + 2 glutathionate(1-) ⇌ H+ + NADH(2-) + glutathione disulfide(2-)  (cytoplasm)
   Genes: GSR [HGNC:4623]
   Evidence: PMID 10781871, 12821209, 237878, 31912, 4380255, 8981046, 9621574
   Note: IT - fixed proton

9. gamma-glutamyltranspeptidase Glutathione metabolism EC:3.4.11.4
   H2O + glutathionate(1-) ⇌ L-glutamate(1-) + L-cysteinylglycine  (cytoplasm)
   Genes: GGT1 [HGNC:4250] or GGT2P [HGNC:4251] or GGT5 [HGNC:4260] or GGT6 [HGNC:26891] or GGT7 [HGNC:4259] or GGTLC1 [HGNC:16437] or GGTLC2 [HGNC:18596] or GGTLC3 [HGNC:33426]
   Evidence: PMID 1968061, 3511062

10. Glutathione transport into mitochondria
   H2O [cytoplasm] + ATP(4-) [cytoplasm] + glutathionate(1-) [cytoplasm] → ADP(3-) [cytoplasm] + H+ [cytoplasm] + phosphate [cytoplasm] + glutathionate(1-) [mitochondrion]
   Note: TV (8-15-2003) Meister, A, Mitochondrial changes associated with glutathione deficiency, Biochimica et Biophysica Acta 1271 (1995) 35-42. The article reports that this is an active transport but doesn't not specify if it uses atp.

11. glutathione peroxidase, mitochondria, EC 1.11.1.9
   hydrogen peroxide + 2 glutathionate(1-) → 2 H2O + glutathione disulfide(2-)  (mitochondrion)
   Genes: GPX1 [HGNC:4553] or GPX4 [HGNC:4556] or PRDX3 [HGNC:9354]
   Evidence: PMID 12427732
   Note: TV (8-15-2003)

12. glutathione:NAD+ oxidoreductase Glutamate metabolism EC:1.8.1.7
   NAD(1-) + 2 glutathionate(1-) ⇌ H+ + NADH(2-) + glutathione disulfide(2-)  (mitochondrion)
   Genes: GSR [HGNC:4623]
   Evidence: PMID 10781871, 12821209, 237878, 31912, 4380255, 8981046, 9621574

13. g-glutamyltransferase (e), EC 2.3.2.2
   L-alanine [cytoplasm] + glutathionate(1-) [cytoplasm] → L-cysteinylglycine [extracellular space] + L-gamma-glutamyl-L-alanine [extracellular space]
   Genes: GGT1 [HGNC:4250]
   Evidence: PMID 15469854
   Note: NCD SAB e see Disussion section of PMID 15469854

14. gamma-glutamylcyclotransferase, EC 2.3.2.4
   L-gamma-glutamyl-L-alanine [extracellular space] → L-alanine [cytoplasm] + 5-oxoprolinate [cytoplasm]
   Genes: GGCT [HGNC:21705]
   Evidence: PMID 2570694

15. 5-Oxoproline amidohydrolase (ATP-hydrolysing) (ir), EC 3.5.2.9
   2 H2O + ATP(4-) + 5-oxoprolinate → ADP(3-) + H+ + phosphate + L-glutamate(1-)  (cytoplasm)
   Genes: OPLAH [HGNC:8149]
   Evidence: PMID 9751079
   Note: AF Added from KEGG

16. (5-L-Glutamyl)-L-amino-acid 5-glutamyltransferase (cyclizing) Glutathione metabolism EC:2.3.2.4
   L-gamma-glutamyl-L-cysteinate(1-) → L-cysteine + 5-oxoprolinate  (cytoplasm)
   Genes: GGCT [HGNC:21705]
   Evidence: PMID 6137189

Genes: ANPEP, GCLC, GCLM, GPX1, GPX2, GPX4, PRDX1, PRDX2, GPX3, GPX6, GPX7, PRDX3, GSS, OPLAH, GSR, GGT1, GGT2P, GGT5, GGT6, GGT7, GGTLC1, GGTLC2, GGTLC3, GGCT

Subsystem: Glutathione metabolism